MNXR147068: protein-Npi-phospho-L-histidine:sugar phosphotransferase

Reaction: sucrose + Protein N(pi)-phospho-L-histidine = 2 H(+) + Protein histidine + sucrose 6(F)-phosphate
Mass and charge balanced.
Compounds:
- sucrose (MNXM1104180; chebi:17992), C12H22O11, charge 0, SMILES OC[C@H]1O[C@@](CO)(O[C@H]2O[C@H](CO)[C@@H](O)[C@H](O)[C@H]2O)[C@@H](O)[C@@H]1O
- Protein N(pi)-phospho-L-histidine (MNXM90093; keggC:C04261), C7H9N4O5P*2, charge 0, SMILES [*]NC(=O)[C@H](CC1=CN=CN1P(=O)(O)O)NC([*])=O
- H(+) (MNXM1; mnx:PROTON), H, charge 1, SMILES [H+]
- Protein histidine (MNXM3704; keggC:C00615), C7H8N4O2*2, charge 0, SMILES [*]NC(=O)[C@H](CC1=CNC=N1)NC([*])=O
- sucrose 6(F)-phosphate (MNXM725918; chebi:57723), C12H21O14P, charge -2, SMILES O=P([O-])([O-])OC[C@H]1O[C@@](CO)(O[C@H]2O[C@H](CO)[C@@H](O)[C@H](O)[C@H]2O)[C@@H](O)[C@@H]1O
EC numbers: 2.7.1.69 (Transferred entry: 2.7.1.191, 2.7.1.192, 2.7.1.193, 2.7.1.194, 2.7.1.195, 2.7.1.196, 2.7.1.197, 2.7.1.198, 2.7.1.199, 2.7.1.200, 2.7.1.201, 2.7.1.202, 2.7.1.203, 2.7.1.204, 2.7.1.205, 2.7.1.206, 2.7.1.207 and 2.7.1.208)

The same reaction in each source database:
- ModelSEED rxn05899 (protein-Npi-phospho-L-histidine:sugar phosphotransferase; R00811): Sucrose + Protein N-pros-phosphohistidine = 6-Phosphosucrose + Protein histidine
- ModelSEED rxn15604 (R06212; protein-Npi-phospho-L-histidine:sugar phosphotransferase): Sucrose + Protein N-pros-phosphohistidine = 6-Phosphosucrose + Protein histidine
